MNXR169701: reaction in the MetaNetX namespace

Reaction: CO2 + guaiacol = H(+) + vanillate
Mass and charge balanced.

The same reaction in each source database:
- Rhea 51528: vanillate + H(+) = guaiacol + CO2
